Organism: Pseudomonas putida (strain ATCC 700007 / DSM 6899 / JCM 31910 / BCRC 17059 / LMG 24140 / F1)

Sub-pathway: betaine aldehyde from choline (cytochrome c reductase route)
Step 1 of 1: Oxygen-dependent choline dehydrogenase, gene betA (Pput_4937), UniProt A5WA97, EC 1.1.99.1, 1.2.1.8
  choline + A = betaine aldehyde + AH2 [RHEA:17433]
  betaine aldehyde + NAD(+) + H2O = glycine betaine + NADH + 2 H(+) [RHEA:15305]
  Cofactors: FAD
  Function: Involved in the biosynthesis of the osmoprotectant glycine betaine. Catalyzes the oxidation of choline to betaine aldehyde and betaine aldehyde to glycine betaine at the same rate.
  Evidence for the pathway: by sequence model

Sub-pathway: betaine from betaine aldehyde
Step 1 of 1: Betaine aldehyde dehydrogenase, gene betB (Pput_4936), UniProt A5WA96, EC 1.2.1.8
  betaine aldehyde + NAD(+) + H2O => glycine betaine + NADH + 2 H(+) [RHEA:15305]
  Cofactors: K(+)
  Function: Involved in the biosynthesis of the osmoprotectant glycine betaine. Catalyzes the irreversible oxidation of betaine aldehyde to the corresponding acid.
  Evidence for the pathway: by sequence model

Pathway: betaine biosynthesis via choline pathway (amine and polyamine biosynthesis) in Pseudomonas putida (strain ATCC 700007 / DSM 6899 / JCM 31910 / BCRC 17059 / LMG 24140 / F1).
